Caption: Pathophysiology of (A) mammalian target of rapamycin (mTOR) inhibitor–induced hyperlipidemia and (B) phosphoinositide 3- kinase–Akt–mTOR pathway inhibitor–induced hyperglycemia. LPL, lipoprotein lipase; TG, triglyceride; VDL, very low density lipoprotein.
Paper: Management of Metabolic Effects Associated With Anticancer Agents Targeting the PI3K-Akt-mTOR Pathway. Naifa L. Busaidy, et al. J Clin Oncol. 2012 Aug 10;30(23):2919-2928. PMC3410405, F1
Pathway figure: Pathophysiology of (A) mammalian target of rapamycin (mTOR) inhibitor–induced hyperlipidemia and (B) phosphoinositide 3- kinase–Akt–mTOR pathway inhibitor–induced hyperglycemia
